Kinetic measurements of one enzymatic reaction
Homo sapiens: enzyme, SLC5A2 (P31639). Source: Probing the Catalytic Promiscuity of a Regio- and Stereospecific C-Glycosyltransferase from Mangifera indica (PMID 26331569).
  - forward direction; inhibited by 2-Phenyl-3'-(C-beta-D-glucosyl)-2',4',6'-trihydroxyacetophenone
  - forward direction; inhibited by Phloretin 3'-C-beta-D-glucoside
  - forward direction; inhibited by Phenylpropyl-3-(C-beta-D-glucosyl)-2,4,6-trihydroxybenzoate

Reaction: Na+ + Glucose <-> Na+ + Glucose (SABIO-RK)